peflin
KEGG ortholog K23905
Symbol: PEF1

[Functional classification]
* KEGG Orthology (KO) > Brite Hierarchies > Protein families: signaling and cellular processes > Domain-containing proteins not elsewhere classified
* Domain-containing proteins not elsewhere classified > EF-hand domain-containing proteins > Other EF-hand domain-containing proteins

[Genes in model organisms]
* Homo sapiens (human): PEF1
* Mus musculus (house mouse): Pef1
* Drosophila melanogaster (fruit fly): Pef
* Saccharomyces cerevisiae (budding yeast): PEF1
* Rattus norvegicus (rat): Pef1
* Danio rerio (zebrafish): pef1

[References]
* Kitaura Y et al. Peflin, a novel member of the five-EF-hand-protein family, is similar to the apoptosis-linked gene 2 (ALG-2) protein but possesses nonapeptide repeats in the  N-terminal hydrophobic region. Biochem Biophys Res Commun 263:68-75 (1999) doi:10.1006/bbrc.1999.1189
